Pathway: L-proline biosynthesis
Organism: Shewanella oneidensis (strain ATCC 700550 / JCM 31522 / CIP 106686 / LMG 19005 / NCIMB 14063 / MR-1)

Class: Amino-acid biosynthesis

Sub-pathway: L-glutamate 5-semialdehyde from L-glutamate
Step 1 of 2: Glutamate 5-kinase, gene proB (SO_1121), UniProt Q8EHU2, EC 2.7.2.11
  L-glutamate + ATP = L-glutamyl 5-phosphate + ADP [RHEA:14877]
  Location: Cytoplasm
  Function: Catalyzes the transfer of a phosphate group to glutamate to form L-glutamate 5-phosphate.
  Evidence for the pathway: by sequence model
Step 2 of 2: Gamma-glutamyl phosphate reductase, gene proA (SO_1122), UniProt Q8EHU1, EC 1.2.1.41
  L-glutamate 5-semialdehyde + phosphate + NADP(+) = L-glutamyl 5-phosphate + NADPH + H(+) [RHEA:19541]
  Location: Cytoplasm
  Evidence for the pathway: by sequence model
